Organism: Homo sapiens
Source: DIANA-TarBase

Experimentally supported targets (181):
ABHD13, ADD1, AHRR, ALG10B, ANKFY1, ANKRD50, APPBP2, APPL2, ARFGEF2, ARFGEF3, ARHGAP5, ARID3A, ARIH1, ATE1, ATP11B, ATP8A2, ATP9A, ATXN1L, B4GALT6, BDP1, BTF3L4, BTG2, C5orf24, CAB39, CALU,
CBLL1, CCND2, CEBPB, CHD9, CKS2, CLMN, CMPK1, CNOT9, CPEB2, CSNK1A1, CTSH, CTTN, DENND11, DENND4A, DFFA, DPF3, DUSP1, DYNC1I1, DYRK1A, ECPAS, EHBP1, ELOA, EP300, ERO1B, FAM135A,
FAM193A, FBXO11, FOSB, FUBP1, G3BP1, GABPB2, GMCL1, GOLM2, GSDME, HIF1A, HIPK1, HK2, HMGCS1, HNRNPR, HTT, HYPK, IFI44L, INPP4B, INTS7, IPMK, KCNJ11, KDM1B, KLF7, KMT2C, LAPTM4A,
LARP4B, LCP1, LDLRAD4, LENG8, LIG4, LIN7C, LPGAT1, MAST4, MDM2, MED28, MGAT3, MIDN, MKNK2, MMGT1, MOB1B, MPZL1, MSL3, MT1G, NACC1, NCOA1, NPC1, NPLOC4, NUP160, PAFAH1B1, PDIA5,
PEG3, PELI1, PFN1, PLXNC1, PNRC1, POLK, POLR2M, PPM1A, PPP1R12C, PRKAR1A, PRPF19, PURA, RAB3GAP2, RANBP10, RBM14, RCAN3, REL, RELCH, RESF1, RIC1, S100PBP, SAMD8, SENP5, SFT2D2, SH2B3,
SH3BP2, SLBP, SLC25A37, SLC30A1, SLC35D1, SLC35E4, SLC67A2, SLK, SMARCA5, SMG1, SMIM7, SOX6, SQSTM1, SRP19, STARD4, STK17B, SUGP2, SUN1, SYAP1, TACC1, TAOK1, TCAF1, TET2, TGIF2, THOC2,
TIPRL, TMED2, TMED8, TMEM154, TMEM170B, TMEM33, TMT1A, TNFRSF10B, TNRC6B, TRAM1, TRAPPC10, TRPS1, TULP4, UBE2D3, UBXN7, UGCG, USP7, VGLL4, VTI1A, XRN1, ZBTB14, ZFAND6, ZFP36L1, ZFY, ZMAT3,
ZNF236, ZNF275, ZNF282, ZNF451, ZNF562, ZNF664

microRNA: hsa-miR-3613-3p
